Pathway figure: General scheme of metabolic pathway PhC
Paper: A GC-MS Chemotaxonomic Study on Lipophilic Compounds in the Bark of S. aucuparia subsp. sibirica Trees from the Population Growing in Akademgorodok, Novosibirsk (Russia). Asya R. Vasilieva, et al. Metabolites. 2023 Jun;13(6). PMC10301433, F7

Caption: The general scheme of metabolic pathway PhC. The enzymes involved in biosynthetic reactions are marked in red, and metabolic pathways from the KEGG database are indicated in blue [25]
